Pargyline
Mus musculus, Comparative Toxicogenomics Database, MeSH D010293

Pargyline results in decreased activity of protein:
- Maoa, Maob (PMID 20716577)

Interactions in context:
- Pargyline inhibits the reaction [COL6A1 protein affects the abundance of Reactive Oxygen Species] (PMID 20716577)
- DBH protein results in increased susceptibility to Pargyline (PMID 15148402)
- [[Clorgyline results in decreased activity of MAOA protein] co-treated with [Pargyline results in decreased activity of MAOB protein]] inhibits the reaction [Resveratrol promotes the reaction [Cocaine results in increased phosphorylation of PPP1R1B protein]] (PMID 23499958)
- [[Clorgyline results in decreased activity of MAOA protein] co-treated with [Pargyline results in decreased activity of MAOB protein]] promotes the reaction [Cocaine results in increased phosphorylation of PPP1R1B protein] (PMID 23499958)

Effects on cell and tissue processes:
- Pargyline results in decreased apoptotic process, in Muscles (PMID 20716577)
- Pargyline results in decreased oxidative demethylation, in Brain, Neurons (PMID 1933335)
- [Pargyline results in decreased oxidative demethylation] which results in decreased metabolism of Aminopyrine, in Brain, Neurons (PMID 1933335)
- Pargyline inhibits the reaction [1-Methyl-4-phenyl-1,2,3,6-tetrahydropyridine results in increased positive regulation of cell death], in Brain, Neurons (PMID 1933335)
- Pargyline inhibits the reaction [COL6A1 protein affects response to oxidative stress], in Muscles (PMID 20716577)
